A KEGG ortholog group

Pathways:
Toxoplasmosis (map05145)

This ortholog is rhoptry protein 16.
KEGG ortholog K14151
Symbol: ROP16
